5-chloro-1-(4-chlorobenzyl)-3-(phenylthio)indole-2-carboxylic acid
Homo sapiens, Comparative Toxicogenomics Database, MeSH C479635

5-chloro-1-(4-chlorobenzyl)-3-(phenylthio)indole-2-carboxylic acid results in increased expression of mRNA:
- FA2H (PMID 23535410)

5-chloro-1-(4-chlorobenzyl)-3-(phenylthio)indole-2-carboxylic acid binds to protein:
- PPARG (PMID 12554792)
